6-methylsalicylate:CoA ligase (AMP-forming)
KEGG reaction R11370

## Equation
ATP + 6-Methylsalicylate + CoA <=> AMP + Diphosphate + 6-Methylsalicylyl-CoA

## Compounds
  ATP (C00002, C10H16N5O13P3)
  CoA (C00010, C21H36N7O16P3S)
  Diphosphate (C00013, H4P2O7)
  AMP (C00020, C10H14N5O7P)
  6-Methylsalicylate (C02657, C8H8O3)
  6-Methylsalicylyl-CoA (C21312, C29H42N7O18P3S)

## Substrate-product pairs
  CoA / 6-Methylsalicylyl-CoA (RC00004)
  6-Methylsalicylate / 6-Methylsalicylyl-CoA (RC00174)

## Pathways
  Biosynthesis of enediyne antibiotics (map01059)
  Metabolic pathways (map01100)
  Biosynthesis of secondary metabolites (map01110)

## Modules
  3,6-Dimethylsalicylyl-CoA biosynthesis, malonyl-CoA => 6-methylsalicylate => 3,6-dimethylsalicylyl-CoA (M00829)

## Enzymes
  (EC 6.2.1.-)

## Orthologs
  CoA ligase (mdpB2, K21191)
